iCHOv1: GLYCINE, SERINE, ALANINE AND THREONINE METABOLISM
Organism: Cricetulus griseus
34 reactions and 28 genes.

1. Aminoacetone:oxygen oxidoreductase(deaminating)(flavin-containing) (AACTOOR), EC 1.4.3.4, 1.4.3.21, 1.4.3.6
   Aminoacetone + H2O + O2 -> Hydrogen peroxide + Methylglyoxal + Ammonium  (cytosol)
   Genes: Aoc3 or Aoc2 or Maob or LOC100760815

2. Betaine-aldehyde dehydrogenase (BETALDHx), EC 1.2.1.8
   Betaine aldehyde + H2O + Nicotinamide adenine dinucleotide <-> Glycine betaine + 2 H+ + Nicotinamide adenine dinucleotide - reduced  (cytosol)
   Genes: Aldh7a1 or Aldh9a1

3. Betaine-homocysteine S-methyltransferase (BHMT), EC 2.1.1.5
   Glycine betaine + L-Homocysteine -> N,N-Dimethylglycine + L-Methionine  (cytosol)
   Genes: Bhmt2 or Bhmt

4. Betaine-aldehyde dehydrogenase (BETALDHy), EC 1.2.1.8
   Betaine aldehyde + H2O + Nicotinamide adenine dinucleotide phosphate <-> Glycine betaine + 2 H+ + Nicotinamide adenine dinucleotide phosphate - reduced  (cytosol)

5. Choline dehydrogenase (FAD acceptor), mitochondrial (CHOLD2m), EC 1.1.99.1
   Choline + Flavin adenine dinucleotide oxidized -> Betaine aldehyde + Flavin adenine dinucleotide reduced  (mitochondria)
   Genes: Chdh

6. Betaine-aldehyde dehydrogenase, mitochondrial (BETALDHxm), EC 1.2.1.8
   Betaine aldehyde + H2O + Nicotinamide adenine dinucleotide -> Glycine betaine + 2 H+ + Nicotinamide adenine dinucleotide - reduced  (mitochondria)
   Genes: Aldh7a1

7. Dimethylglycine dehydrogenase, mitochondrial (DMGDHm)
   N,N-Dimethylglycine + Flavin adenine dinucleotide oxidized + H2O -> Flavin adenine dinucleotide reduced + Formaldehyde + Sarcosine  (mitochondria)
   Genes: Dmgdh

8. Glycine hydroxymethyltransferase  reversible  mitochondrial (GHMT2rm), EC 2.1.2.1
   L-Serine + 5,6,7,8-Tetrahydrofolate <-> Glycine + H2O + 5,10-Methylenetetrahydrofolate  (mitochondria)
   Genes: Shmt2

9. 5 aminolevulinate synthase (ALASm), EC 2.3.1.37
   Glycine + H+ + Succinyl-CoA -> 5-Amino-4-oxopentanoate + CO2 + Coenzyme A  (mitochondria)
   Genes: Alas2 or Gcat or Alas1

10. Glycine cleavage complex  lipoamide   mitochondrial (GCC2am), EC 1.4.4.2
   Glycine + H+ + Lipoamide <-> S aminomethyldihydrolipoamide + CO2  (mitochondria)
   Genes: Gldc and (Gcsh or LOC100756550)

11. Glycine cleavage system  lipoamide  irreversible  mitochondrial (GCC2bim), EC 2.1.2.10
   S aminomethyldihydrolipoamide + 5,6,7,8-Tetrahydrofolate -> Dihydrolipoamide + 5,10-Methylenetetrahydrofolate + Ammonium  (mitochondria)
   Genes: Amt and (Gcsh or LOC100756550)

12. Glycine cleavage complex  lipoamide   mitochondrial (GCC2cm), EC 1.8.1.4
   Dihydrolipoamide + Nicotinamide adenine dinucleotide <-> H+ + Lipoamide + Nicotinamide adenine dinucleotide - reduced  (mitochondria)
   Genes: Dld and (Gcsh or LOC100756550)

13. Glycine cleavage complex  lipoylprotein   mitochondrial (GCCam), EC 1.4.4.2
   Glycine + H+ + Lipoylprotein <-> S Aminomethyldihydrolipoylprotein + CO2  (mitochondria)
   Genes: Gldc and (Gcsh or LOC100756550)

14. Glycine cleavage complex  lipoylprotein  irreversible  mitochondrial (GCCbim), EC 2.1.2.10
   S Aminomethyldihydrolipoylprotein + 5,6,7,8-Tetrahydrofolate -> Dihydrolipolprotein + 5,10-Methylenetetrahydrofolate + Ammonium  (mitochondria)
   Genes: Amt and (Gcsh or LOC100756550)

15. Glycine cleavage complex  lipoylprotein   mitochondrial (GCCcm), EC 1.8.1.4
   Dihydrolipolprotein + Nicotinamide adenine dinucleotide <-> H+ + Lipoylprotein + Nicotinamide adenine dinucleotide - reduced  (mitochondria)
   Genes: Dld and (Gcsh or LOC100756550)

16. Glycine C-acetyltransferase (GLYATm), EC 2.3.1.29, 2.3.1.37
   Acetyl-CoA + Glycine <-> L-2-Amino-3-oxobutanoate + Coenzyme A  (mitochondria)
   Genes: Gcat

17. L-2-amino-3-oxobutanoate decarboxylation, mitochondrial  (spontaneous) (AOBUTDsm), EC 1.1.1.381
   L-2-Amino-3-oxobutanoate + H+ -> Aminoacetone + CO2  (mitochondria)

18. Glycine N-Acyltransferase (RE2111M)
   3-Methylbut-2-enoyl-CoA + Glycine <-> 3-methylcrotonoylglycine + Coenzyme A + H+  (mitochondria)
   Genes: LOC100774725

19. RE2117 (RE2117M)
   C20:4-CoA + Glycine <-> N-arachidonoylglycinate + Coenzyme A + H+  (mitochondria)
   Genes: LOC100774725

20. Glycine N-Acyltransferase (RE2427M), EC 2.3.1.13
   Glycine + Isovaleryl-CoA <-> Isovalerylglycine + Coenzyme A + H+  (mitochondria)
   Genes: LOC100774725

21. Glycine N-Acyltransferase (RE2428M)
   2-Methylbutanoyl-CoA + Glycine <-> 2-methylbutyrylglycine + Coenzyme A + H+  (mitochondria)
   Genes: LOC100774725

22. Glycine N-Acyltransferase (RE2429M)
   Glycine + Isobutyryl-CoA <-> Isobutyrylglycine + Coenzyme A + H+  (mitochondria)
   Genes: LOC100774725

23. Phosphoglycerate dehydrogenase (PGCD), EC 1.1.1.95
   3-Phospho-D-glycerate + Nicotinamide adenine dinucleotide -> 3-Phosphohydroxypyruvate + H+ + Nicotinamide adenine dinucleotide - reduced  (cytosol)
   Genes: Phgdh

24. Phosphoserine transaminase (PSERT), EC 2.6.1.52
   3-Phosphohydroxypyruvate + L-Glutamate -> 2-Oxoglutarate + O-Phospho-L-serine  (cytosol)
   Genes: Psat1

25. Phosphoserine phosphatase (L-serine) (PSP_L), EC 3.1.3.3
   H2O + O-Phospho-L-serine -> Phosphate + L-Serine  (cytosol)
   Genes: Psph

26. Glycine hydroxymethyltransferase, reversible (GHMT2r), EC 2.1.2.1
   L-Serine + 5,6,7,8-Tetrahydrofolate <-> Glycine + H2O + 5,10-Methylenetetrahydrofolate  (cytosol)
   Genes: Shmt1

27. Glycine N-methyltransferase (GNMT), EC 2.1.1.156, 2.1.1.162, 2.1.1.20
   S-Adenosyl-L-methionine + Glycine -> S-Adenosyl-L-homocysteine + H+ + Sarcosine  (cytosol)
   Genes: LOC100769585

28. L-Serine hydro-lyase (SERHL), EC 4.3.1.17
   L-Serine -> 2-Aminoacrylate + H2O  (cytosol)
   Genes: Sds or Sdsl

29. 2-Aminoacrylate hydrolysis (2AMACHYD), EC 4.3.1.17
   2-Aminoacrylate + H2O -> Ammonium + Pyruvate  (cytosol)
   Genes: Sds or Sdsl

30. Serine-pyruvate aminotransferase (SPTc), EC 2.6.1.51
   Pyruvate + L-Serine -> L-Alanine + Hydroxypyruvate  (cytosol)

31. Sarcosine oxidase, peroxisomal (SARCOXp), EC 1.5.3.1
   H2O + O2 + Sarcosine -> Formaldehyde + Glycine + Hydrogen peroxide  (peroxisome/glyoxysome)
   Genes: Pipox

32. Glycine oxidase, perixosomal (GLYOp), EC 1.4.3.19, 1.4.3.3
   Glycine + H2O + O2 -> Glyoxylate + Hydrogen peroxide + Ammonium  (peroxisome/glyoxysome)

33. L-threonine deaminase (THRD_L), EC 4.3.1.19
   L-Threonine -> 2-Oxobutanoate + Ammonium  (cytosol)
   Genes: Sds or Sdsl

34. 2-Oxobutanoate dehydrogenase, cytosolic (OBDHc)
   2-Oxobutanoate + Coenzyme A + Nicotinamide adenine dinucleotide -> CO2 + Nicotinamide adenine dinucleotide - reduced + Propanoyl-CoA  (cytosol)